# Pcdha4
Organism: Mus musculus
Protein name: Protocadherin alpha-4

Ligands in cell-cell communication lists:
Gdf9 (Growth/differentiation factor 9): listed by NicheNet v1; predicted
Pcdha4 (Protocadherin alpha-4): listed by CellChatDB v2; PCDH signalling; cell-cell contact; PMID 35253643, 32694982
Pcdha4b: listed by CellChatDB v2; PCDH signalling; cell-cell contact; PMID 35253643, 32694982
Pcdhb17: listed by NicheNet v1; predicted